Curated chemical-gene interactions, Comparative Toxicogenomics Database
Organism: Cavia

The compound results in decreased expression of protein:
- KCNH2, KCNJ2 (PMID 22853924)

The compound results in increased expression of mRNA:
- MIR1-1 (PMID 22889704)

The compound results in increased expression of protein:
- SRF (PMID 22889704)

The compound results in increased secretion of protein:
- TGFB1 (PMID 22853924)

Interactions in context:
- HTS 466284 inhibits the reaction [the compound results in decreased expression of KCNH2 protein] (PMID 22853924)
- HTS 466284 inhibits the reaction [the compound results in decreased expression of KCNJ2 protein] (PMID 22853924)
- the compound results in increased expression of and results in increased secretion of TGFB1 protein (PMID 22853924)
- HTS 466284 inhibits the reaction [the compound results in increased secretion of TGFB1 protein] (PMID 22853924)

Compound: Arsenic Trioxide (MeSH D000077237)
